EC 2.5.1.2: thiamine pyridinylase

Reaction catalysed:
- pyridine + thiamine = heteropyrithiamine + 5-(2-hydroxyethyl)-4-methylthiazole
Other names: pyrimidine transferase; thiaminase; thiaminase I; thiamine:base 2-methyl-4-aminopyrimidine-5-methenyltransferase; thiamine hydrolase; thiamine pyridinolase
Comments:
- Various bases and thiol compounds can act instead of pyridine.
Class: Transferases (EC 2.-.-.-) > Transferring alkyl or aryl groups, other than methyl groups (EC 2.5.-.-) > Transferring alkyl or aryl groups, other than methyl groups (EC 2.5.1.-)
Rhea reactions: pyridine + thiamine = heteropyrithiamine + 5-(2-hydroxyethyl)-4-methylthiazole (RHEA:17697)

Swiss-Prot proteins (1 in 1 organisms):
- Paenibacillus thiaminolyticus (Bacillus thiaminolyticus): P45741
